RHEA:28699: Mn(2+)(in) = Mn(2+)(out)

Left side:
- Mn(2+) [manganese(2+)] (inside): CHEBI:29035; formula Mn, charge 2; SMILES [Mn+2]
Right side:
- Mn(2+) [manganese(2+)] (outside): CHEBI:29035; formula Mn, charge 2; SMILES [Mn+2]
Reaction SMILES (left to right): [Mn+2]>>[Mn+2]
Status: approved, transport across a membrane, chemically balanced.
Cross-references: EcoCyc RXN0-16; MetaCyc RXN0-16

Enzymes curated in Swiss-Prot (234 proteins, 209 organisms):
- Bacillus subtilis (strain 168): meeF, Manganese exporter MeeF (O34447; physiological direction left-to-right; curator inference; PMID:31685536, PMID:37794032); meeY, Manganese exporter MeeY (O34997; physiological direction left-to-right; curator inference; PMID:31685536, PMID:37794032); mntP, Manganese exporter MntP (P39154; physiological direction left-to-right; by sequence model); mntG, Manganese importer MntG (P42964; physiological direction right-to-left; experimental; PMID:37468100)
- Escherichia coli (strain K12): zupT, Zinc transporter ZupT (P0A8H3; experimental; PMID:20225068, PMID:15716430); corA, Magnesium transport protein CorA (P0ABI4; curator inference; PMID:780341); alx, Manganese exporter Alx (P42601; physiological direction left-to-right; curator inference; PMID:38869303); mntP, Manganese exporter MntP (P76264; physiological direction left-to-right; experimental; PMID:29440394, PMID:21908668)
- Homo sapiens (Human): TRPM1, Transient receptor potential cation channel subfamily M member 1 (Q7Z4N2; experimental; PMID:21278253); SLC41A2, Solute carrier family 41 member 2 (Q96JW4; by similarity); TRPM3, Transient receptor potential cation channel subfamily M member 3 (Q9HCF6; experimental; PMID:12672799); TRPC7, Short transient receptor potential channel 7 (Q9HCX4; by similarity)
- Mus musculus (Mouse): Trpm3, Transient receptor potential cation channel subfamily M member 3 (J9SQF3; experimental; PMID:20401728); Trpm1, Transient receptor potential cation channel subfamily M member 1 (Q2TV84; by similarity); Slc41a2, Solute carrier family 41 member 2 (Q8BYR8; experimental; PMID:15809054); Trpc7, Short transient receptor potential channel 7 (Q9WVC5; experimental; PMID:10488066)
- Populus trichocarpa (Western balsam poplar) (Populus balsamifera subsp. trichocarpa): NRAMP3.2, Metal transporter Nramp3.2 (A0A2K1ZPK4; experimental; PMID:35700212); NRAMP3.1, Metal transporter Nramp3.1 (B9NAE4; experimental; PMID:35700212)
- Saccharomyces cerevisiae (strain ATCC 204508 / S288c) (Baker's yeast): PHO84, Inorganic phosphate transporter PHO84 (P25297; physiological direction right-to-left; experimental; PMID:12923174); SMF2, Manganese transporter SMF2 (P38778; physiological direction right-to-left; experimental; PMID:12923174); SMF1, Manganese transporter SMF1 (P38925; physiological direction right-to-left; experimental; PMID:12923174)
- Acetivibrio thermocellus (strain ATCC 27405 / DSM 1237 / JCM 9322 / NBRC 103400 / NCIMB 10682 / NRRL B-4536 / VPI 7372) (Clostridium thermocellum): mntP, Manganese exporter MntP (A3DFC2; physiological direction left-to-right; by sequence model)
- Actinobacillus succinogenes (strain ATCC 55618 / DSM 22257 / CCUG 43843 / 130Z): mntP, Manganese exporter MntP (A6VQU4; physiological direction left-to-right; by sequence model)
- Alcanivorax borkumensis (strain ATCC 700651 / DSM 11573 / NCIMB 13689 / SK2): mntP, Manganese exporter MntP (Q0VLM2; physiological direction left-to-right; by sequence model)
- Aliarcobacter butzleri (strain RM4018) (Arcobacter butzleri): mntP, Manganese exporter MntP (A8ERN6; physiological direction left-to-right; by sequence model)
- Alkaliphilus oremlandii (strain OhILAs) (Clostridium oremlandii (strain OhILAs)): mntP, Manganese exporter MntP (A8MEV0; physiological direction left-to-right; by sequence model)
- Bacillus anthracis: mntP, Manganese exporter MntP (Q81JX6; physiological direction left-to-right; by sequence model)
- Bacillus anthracis (strain A0248): mntP, Manganese exporter MntP (C3P286; physiological direction left-to-right; by sequence model)
- Bacillus anthracis (strain CDC 684 / NRRL 3495): mntP, Manganese exporter MntP (C3LFJ8; physiological direction left-to-right; by sequence model)
- Bacillus cereus (strain 03BB102): mntP, Manganese exporter MntP (C1F0Q1; physiological direction left-to-right; by sequence model)
- Bacillus cereus (strain AH187): mntP, Manganese exporter MntP (B7HY84; physiological direction left-to-right; by sequence model)
- Bacillus cereus (strain AH820): mntP, Manganese exporter MntP (B7JGQ0; physiological direction left-to-right; by sequence model)
- Bacillus cereus (strain ATCC 10987 / NRS 248): mntP, Manganese exporter MntP (Q72XC7; physiological direction left-to-right; by sequence model)
- Bacillus cereus (strain ATCC 14579 / DSM 31 / CCUG 7414 / JCM 2152 / NBRC 15305 / NCIMB 9373 / NCTC 2599 / NRRL B-3711): mntP, Manganese exporter MntP (Q814U5; physiological direction left-to-right; by sequence model)
- Bacillus cereus (strain B4264): mntP, Manganese exporter MntP (B7HFM2; physiological direction left-to-right; by sequence model)
- Bacillus cereus (strain G9842): mntP, Manganese exporter MntP (B7IQX7; physiological direction left-to-right; by sequence model)
- Bacillus cereus (strain Q1): mntP, Manganese exporter MntP (B9IRV7; physiological direction left-to-right; by sequence model)
- Bacillus cereus (strain ZK / E33L): mntP, Manganese exporter MntP (Q630S4; physiological direction left-to-right; by sequence model)
- Bacillus licheniformis (strain ATCC 14580 / DSM 13 / JCM 2505 / CCUG 7422 / NBRC 12200 / NCIMB 9375 / NCTC 10341 / NRRL NRS-1264 / Gibson 46): mntP, Manganese exporter MntP (Q65DW1; physiological direction left-to-right; by sequence model)
- Bacillus mycoides (strain KBAB4) (Bacillus weihenstephanensis): mntP, Manganese exporter MntP (A9VSC2; physiological direction left-to-right; by sequence model)
- Bacillus pumilus (strain SAFR-032): mntP, Manganese exporter MntP (A8FIC5; physiological direction left-to-right; by sequence model)
- Bacillus thuringiensis (strain Al Hakam): mntP, Manganese exporter MntP (A0RLB0; physiological direction left-to-right; by sequence model)
- Bacillus thuringiensis subsp. konkukian (strain 97-27): mntP, Manganese exporter MntP (Q6HAV9; physiological direction left-to-right; by sequence model)
- Bacillus velezensis (strain DSM 23117 / BGSC 10A6 / LMG 26770 / FZB42) (Bacillus amyloliquefaciens subsp. plantarum): mntP, Manganese exporter MntP (A7Z9R3; physiological direction left-to-right; by sequence model)
- Bacteroides fragilis (strain ATCC 25285 / DSM 2151 / CCUG 4856 / JCM 11019 / LMG 10263 / NCTC 9343 / Onslow / VPI 2553 / EN-2): mntP, Manganese exporter MntP (Q5LG69; physiological direction left-to-right; by sequence model)
- Bacteroides fragilis (strain YCH46): mntP, Manganese exporter MntP (Q64X43; physiological direction left-to-right; by sequence model)
- Bacteroides thetaiotaomicron (strain ATCC 29148 / DSM 2079 / JCM 5827 / CCUG 10774 / NCTC 10582 / VPI-5482 / E50): mntP, Manganese exporter MntP (Q89Z16; physiological direction left-to-right; by sequence model)
- Bifidobacterium adolescentis (strain ATCC 15703 / DSM 20083 / NCTC 11814 / E194a): mntP, Manganese exporter MntP (A1A3E3; physiological direction left-to-right; by sequence model)
- Bifidobacterium longum (strain DJO10A): mntP, Manganese exporter MntP (B3DU18; physiological direction left-to-right; by sequence model)
- Bifidobacterium longum (strain NCC 2705): mntP, Manganese exporter MntP (Q8G782; physiological direction left-to-right; by sequence model)
- Bifidobacterium longum subsp. infantis (strain ATCC 15697 / DSM 20088 / JCM 1222 / NCTC 11817 / S12): mntP, Manganese exporter MntP (B7GTW5; physiological direction left-to-right; by sequence model)
- Bradyrhizobium sp. (strain BTAi1 / ATCC BAA-1182): mntP, Manganese exporter MntP (A5ESV8; physiological direction left-to-right; by sequence model)
- Campylobacter concisus (strain 13826): mntP, Manganese exporter MntP (A7ZB16; physiological direction left-to-right; by sequence model)
- Campylobacter curvus (strain 525.92): mntP, Manganese exporter MntP (A7GW20; physiological direction left-to-right; by sequence model)
- Campylobacter fetus subsp. fetus (strain 82-40): mntP, Manganese exporter MntP (A0RRL1; physiological direction left-to-right; by sequence model)
- Campylobacter hominis (strain ATCC BAA-381 / DSM 21671 / CCUG 45161 / LMG 19568 / NCTC 13146 / CH001A): mntP, Manganese exporter MntP (A7I3T2; physiological direction left-to-right; by sequence model)
- Campylobacter jejuni (strain RM1221): mntP, Manganese exporter MntP (Q5HWZ9; physiological direction left-to-right; by sequence model)
- Campylobacter jejuni subsp. doylei (strain ATCC BAA-1458 / RM4099 / 269.97): mntP, Manganese exporter MntP (A7H1P4; physiological direction left-to-right; by sequence model)
- Campylobacter jejuni subsp. jejuni serotype O:2 (strain ATCC 700819 / NCTC 11168): mntP, Manganese exporter MntP (Q9PIW1; physiological direction left-to-right; by sequence model)
- Campylobacter jejuni subsp. jejuni serotype O:23/36 (strain 81-176): mntP, Manganese exporter MntP (A1VXQ0; physiological direction left-to-right; by sequence model)
- Campylobacter jejuni subsp. jejuni serotype O:6 (strain 81116 / NCTC 11828): mntP, Manganese exporter MntP (A8FJX5; physiological direction left-to-right; by sequence model)
- Carboxydothermus hydrogenoformans (strain ATCC BAA-161 / DSM 6008 / Z-2901): mntP, Manganese exporter MntP (Q3A931; physiological direction left-to-right; by sequence model)
- Chromohalobacter israelensis (strain ATCC BAA-138 / DSM 3043 / CIP 106854 / NCIMB 13768 / 1H11) (Chromohalobacter salexigens): mntP, Manganese exporter MntP (Q1R175; physiological direction left-to-right; by sequence model)
- Citrifermentans bemidjiense (strain ATCC BAA-1014 / DSM 16622 / JCM 12645 / Bem) (Geobacter bemidjiensis): mntP, Manganese exporter MntP (B5E9H5; physiological direction left-to-right; by sequence model)
- Citrobacter koseri (strain ATCC BAA-895 / CDC 4225-83 / SGSC4696): mntP, Manganese exporter MntP (A8AFN4; physiological direction left-to-right; by sequence model)
- Clostridium acetobutylicum (strain ATCC 824 / DSM 792 / JCM 1419 / IAM 19013 / LMG 5710 / NBRC 13948 / NRRL B-527 / VKM B-1787 / 2291 / W): mntP, Manganese exporter MntP (Q97KG9; physiological direction left-to-right; by sequence model)
- Clostridium botulinum (strain ATCC 19397 / Type A): mntP, Manganese exporter MntP (A7FTG8; physiological direction left-to-right; by sequence model)
- Clostridium botulinum (strain Hall / ATCC 3502 / NCTC 13319 / Type A): mntP1, Manganese exporter MntP 1 (A5HYT8; physiological direction left-to-right; by sequence model); mntP2, Manganese exporter MntP 2 (A5I1C7; physiological direction left-to-right; by sequence model)
- Clostridium botulinum (strain Langeland / NCTC 10281 / Type F): mntP1, Manganese exporter MntP 1 (A7GAF5; physiological direction left-to-right; by sequence model); mntP2, Manganese exporter MntP 2 (A7GCY0; physiological direction left-to-right; by sequence model)
- Clostridium botulinum (strain Loch Maree / Type A3): mntP, Manganese exporter MntP (B1L008; physiological direction left-to-right; by sequence model)
- Clostridium novyi (strain NT): mntP, Manganese exporter MntP (A0PZ39; physiological direction left-to-right; by sequence model)
- Clostridium perfringens (strain 13 / Type A): mntP, Manganese exporter MntP (Q8XN03; physiological direction left-to-right; by sequence model)
- Clostridium perfringens (strain ATCC 13124 / DSM 756 / JCM 1290 / NCIMB 6125 / NCTC 8237 / Type A): mntP, Manganese exporter MntP (Q0TTS0; physiological direction left-to-right; by sequence model)
- Clostridium perfringens (strain SM101 / Type A): mntP, Manganese exporter MntP (Q0SVL9; physiological direction left-to-right; by sequence model)
- Clostridium tetani (strain Massachusetts / E88): mntP, Manganese exporter MntP (Q898D6; physiological direction left-to-right; by sequence model)
- Colwellia psychrerythraea (strain 34H / ATCC BAA-681) (Vibrio psychroerythus): mntP, Manganese exporter MntP (Q47ZC7; physiological direction left-to-right; by sequence model)
- Corynebacterium efficiens (strain DSM 44549 / YS-314 / AJ 12310 / JCM 11189 / NBRC 100395): mntP, Manganese exporter MntP (Q8FTH1; physiological direction left-to-right; by sequence model)
- Corynebacterium glutamicum (strain ATCC 13032 / DSM 20300 / JCM 1318 / BCRC 11384 / CCUG 27702 / LMG 3730 / NBRC 12168 / NCIMB 10025 / NRRL B-2784 / 534): mntP, Manganese exporter MntP (Q8NQG6; physiological direction left-to-right; by sequence model)
- Corynebacterium glutamicum (strain R): mntP, Manganese exporter MntP (A4QE56; physiological direction left-to-right; by sequence model)
- Crocosphaera subtropica (strain ATCC 51142 / BH68) (Cyanothece sp. (strain ATCC 51142)): mntP, Manganese exporter MntP (B1WQP0; physiological direction left-to-right; by sequence model)
- Cronobacter sakazakii (strain ATCC BAA-894) (Enterobacter sakazakii): mntP, Manganese exporter MntP (A7MNM2; physiological direction left-to-right; by sequence model)
- Dehalococcoides mccartyi (strain ATCC BAA-2100 / JCM 16839 / KCTC 5957 / BAV1): mntP, Manganese exporter MntP (A5FQH9; physiological direction left-to-right; by sequence model)
- Dehalococcoides mccartyi (strain ATCC BAA-2266 / KCTC 15142 / 195) (Dehalococcoides ethenogenes (strain 195)): mntP, Manganese exporter MntP (Q3Z7F0; physiological direction left-to-right; by sequence model)
- Dehalococcoides mccartyi (strain CBDB1): mntP, Manganese exporter MntP (Q3ZY72; physiological direction left-to-right; by sequence model)
- Desulfitobacterium hafniense (strain Y51): mntP, Manganese exporter MntP (Q24Y92; physiological direction left-to-right; by sequence model)
- Desulforamulus reducens (strain ATCC BAA-1160 / DSM 100696 / MI-1) (Desulfotomaculum reducens): mntP, Manganese exporter MntP (A4J9B4; physiological direction left-to-right; by sequence model)
- Desulforapulum autotrophicum (strain ATCC 43914 / DSM 3382 / VKM B-1955 / HRM2) (Desulfobacterium autotrophicum): mntP, Manganese exporter MntP (C0QC85; physiological direction left-to-right; by sequence model)
- Desulforudis audaxviator (strain MP104C): mntP, Manganese exporter MntP (B1I6K8; physiological direction left-to-right; by sequence model)
- Desulfosudis oleivorans (strain DSM 6200 / JCM 39069 / Hxd3) (Desulfococcus oleovorans): mntP, Manganese exporter MntP (A8ZZT5; physiological direction left-to-right; by sequence model)
- Desulfotalea psychrophila (strain LSv54 / DSM 12343): mntP, Manganese exporter MntP (Q6APV5; physiological direction left-to-right; by sequence model)
- Desulfovibrio desulfuricans (strain ATCC 27774 / DSM 6949 / MB): mntP, Manganese exporter MntP (B8J1I9; physiological direction left-to-right; by sequence model)
- Elusimicrobium minutum (strain Pei191): mntP, Manganese exporter MntP (B2KED0; physiological direction left-to-right; by sequence model)
- Enterobacter sp. (strain 638): mntP, Manganese exporter MntP (A4WBH9; physiological direction left-to-right; by sequence model)
- Erwinia tasmaniensis (strain DSM 17950 / CFBP 7177 / CIP 109463 / NCPPB 4357 / Et1/99): mntP, Manganese exporter MntP (B2VCK3; physiological direction left-to-right; by sequence model)
- Escherichia coli (strain 55989 / EAEC): mntP, Manganese exporter MntP (B7L6V0; physiological direction left-to-right; by sequence model)
- Escherichia coli (strain ATCC 8739 / DSM 1576 / NBRC 3972 / NCIMB 8545 / WDCM 00012 / Crooks): mntP, Manganese exporter MntP (B1J0R7; physiological direction left-to-right; by sequence model)
- Escherichia coli (strain K12 / DH10B): mntP, Manganese exporter MntP (B1XH88; physiological direction left-to-right; by sequence model)
- Escherichia coli (strain K12 / MC4100 / BW2952): mntP, Manganese exporter MntP (C4ZZH7; physiological direction left-to-right; by sequence model)
- Escherichia coli (strain SE11): mntP, Manganese exporter MntP (B6IBP8; physiological direction left-to-right; by sequence model)
- Escherichia coli (strain SMS-3-5 / SECEC): mntP, Manganese exporter MntP (B1LD52; physiological direction left-to-right; by sequence model)
- Escherichia coli (strain UTI89 / UPEC): mntP, Manganese exporter MntP (Q1RAW9; physiological direction left-to-right; by sequence model)
- Escherichia coli O127:H6 (strain E2348/69 / EPEC): mntP, Manganese exporter MntP (B7USJ7; physiological direction left-to-right; by sequence model)
- Escherichia coli O139:H28 (strain E24377A / ETEC): mntP, Manganese exporter MntP (A7ZMU3; physiological direction left-to-right; by sequence model)
- Escherichia coli O157:H7: alx, Manganese exporter Alx (Q8XAJ0; physiological direction left-to-right; by similarity); mntP, Manganese exporter MntP (Q8XCP1; physiological direction left-to-right; by sequence model)
- Escherichia coli O157:H7 (strain EC4115 / EHEC): mntP, Manganese exporter MntP (B5YQW3; physiological direction left-to-right; by sequence model)
- Escherichia coli O17:K52:H18 (strain UMN026 / ExPEC): mntP, Manganese exporter MntP (B7NBG8; physiological direction left-to-right; by sequence model)
- Escherichia coli O1:K1 / APEC: mntP, Manganese exporter MntP (A1ABY9; physiological direction left-to-right; by sequence model)
- Escherichia coli O45:K1 (strain S88 / ExPEC): mntP, Manganese exporter MntP (B7MBM7; physiological direction left-to-right; by sequence model)
- Escherichia coli O6:H1 (strain CFT073 / ATCC 700928 / UPEC): alx, Manganese exporter Alx (Q8FDE1; physiological direction left-to-right; by similarity); mntP, Manganese exporter MntP (Q8FGU0; physiological direction left-to-right; by sequence model)
- Escherichia coli O6:K15:H31 (strain 536 / UPEC): mntP, Manganese exporter MntP (Q0TH12; physiological direction left-to-right; by sequence model)
- Escherichia coli O7:K1 (strain IAI39 / ExPEC): mntP, Manganese exporter MntP (B7NSA0; physiological direction left-to-right; by sequence model)
- Escherichia coli O8 (strain IAI1): mntP, Manganese exporter MntP (B7M296; physiological direction left-to-right; by sequence model)
- Escherichia coli O81 (strain ED1a): mntP, Manganese exporter MntP (B7MVV0; physiological direction left-to-right; by sequence model)
- Escherichia coli O9:H4 (strain HS): mntP, Manganese exporter MntP (A8A118; physiological direction left-to-right; by sequence model)
- Escherichia fergusonii (strain ATCC 35469 / DSM 13698 / CCUG 18766 / IAM 14443 / JCM 21226 / LMG 7866 / NBRC 102419 / NCTC 12128 / CDC 0568-73): mntP, Manganese exporter MntP (B7LPM5; physiological direction left-to-right; by sequence model)
- Fusobacterium nucleatum subsp. nucleatum (strain ATCC 25586 / DSM 15643 / BCRC 10681 / CIP 101130 / JCM 8532 / KCTC 2640 / LMG 13131 / VPI 4355): mntP, Manganese exporter MntP (Q8RII2; physiological direction left-to-right; by sequence model)
- Gallus gallus (Chicken): SLC41A2, Solute carrier family 41 member 2 (Q5ZHX6; by similarity)
- Geobacillus kaustophilus (strain HTA426): mntP, Manganese exporter MntP (Q5KUH7; physiological direction left-to-right; by sequence model)
- Geobacillus sp. (strain WCH70): mntP, Manganese exporter MntP (C5D9N0; physiological direction left-to-right; by sequence model)
- Geobacillus thermodenitrificans (strain NG80-2): mntP, Manganese exporter MntP (A4ITK4; physiological direction left-to-right; by sequence model)
- Geobacter sp. (strain M21): mntP, Manganese exporter MntP (C6E019; physiological direction left-to-right; by sequence model)
- Gloeothece citriformis (strain PCC 7424) (Cyanothece sp. (strain PCC 7424)): mntP, Manganese exporter MntP (B7KGD8; physiological direction left-to-right; by sequence model)
- Halalkalibacterium halodurans (strain ATCC BAA-125 / DSM 18197 / FERM 7344 / JCM 9153 / C-125) (Bacillus halodurans): mntP, Manganese exporter MntP (Q9K6F9; physiological direction left-to-right; by sequence model)
- Heliobacterium modesticaldum (strain ATCC 51547 / Ice1): mntP, Manganese exporter MntP (B0TI68; physiological direction left-to-right; by sequence model)
- Klebsiella pneumoniae subsp. pneumoniae (strain ATCC 700721 / MGH 78578): mntP, Manganese exporter MntP (A6TAZ2; physiological direction left-to-right; by sequence model)
- Klebsiella variicola (strain 342) (Klebsiella pneumoniae): mntP, Manganese exporter MntP (B5XQ52; physiological direction left-to-right; by sequence model)
- Lachnoclostridium phytofermentans (strain ATCC 700394 / DSM 18823 / ISDg) (Clostridium phytofermentans): mntP, Manganese exporter MntP (A9KRD5; physiological direction left-to-right; by sequence model)
- Macaca fascicularis (Crab-eating macaque) (Cynomolgus monkey): SLC41A2, Solute carrier family 41 member 2 (Q4R335; by similarity)
- Mannheimia succiniciproducens (strain KCTC 0769BP / MBEL55E): mntP, Manganese exporter MntP (Q65W61; physiological direction left-to-right; by sequence model)
- Maridesulfovibrio salexigens (strain ATCC 14822 / DSM 2638 / NCIMB 8403 / VKM B-1763) (Desulfovibrio salexigens): mntP, Manganese exporter MntP (C6BYL0; physiological direction left-to-right; by sequence model)
- Methanobrevibacter smithii (strain ATCC 35061 / DSM 861 / OCM 144 / PS): mntP, Manganese exporter MntP (A5UJ57; physiological direction left-to-right; by sequence model)
- Methanocorpusculum labreanum (strain ATCC 43576 / DSM 4855 / Z): mntP, Manganese exporter MntP (A2SPZ1; physiological direction left-to-right; by sequence model)
- Methanoculleus marisnigri (strain ATCC 35101 / DSM 1498 / JR1): mntP, Manganese exporter MntP (A3CX65; physiological direction left-to-right; by sequence model)
- Methanoregula boonei (strain DSM 21154 / JCM 14090 / 6A8): mntP, Manganese exporter MntP (A7I5W4; physiological direction left-to-right; by sequence model)
- Methanosarcina acetivorans (strain ATCC 35395 / DSM 2834 / JCM 12185 / C2A): mntP, Manganese exporter MntP (Q8TJN1; physiological direction left-to-right; by sequence model)
- Methanosarcina barkeri (strain Fusaro / DSM 804): mntP, Manganese exporter MntP (Q46FW1; physiological direction left-to-right; by sequence model)
- Methanosarcina mazei (strain ATCC BAA-159 / DSM 3647 / Goe1 / Go1 / JCM 11833 / OCM 88) (Methanosarcina frisia): mntP, Manganese exporter MntP (Q8PZ51; physiological direction left-to-right; by sequence model)
- Methanosphaera stadtmanae (strain ATCC 43021 / DSM 3091 / JCM 11832 / MCB-3): mntP, Manganese exporter MntP (Q2NGB4; physiological direction left-to-right; by sequence model)
- Methanospirillum hungatei JF-1 (strain ATCC 27890 / DSM 864 / NBRC 100397 / JF-1): mntP, Manganese exporter MntP (Q2FPH2; physiological direction left-to-right; by sequence model)
- Methanothermobacter thermautotrophicus (strain ATCC 29096 / DSM 1053 / JCM 10044 / NBRC 100330 / Delta H) (Methanobacterium thermoautotrophicum): mntP, Manganese exporter MntP (O27840; physiological direction left-to-right; by sequence model)
- Methylobacillus flagellatus (strain ATCC 51484 / DSM 6875 / VKM B-1610 / KT): mntP, Manganese exporter MntP (Q1H1K6; physiological direction left-to-right; by sequence model)
- Moorella thermoacetica (strain ATCC 39073 / JCM 9320): mntP, Manganese exporter MntP (Q2RFW3; physiological direction left-to-right; by sequence model)
- Neisseria gonorrhoeae (strain ATCC 700825 / FA 1090): mntP, Manganese exporter MntP (Q5F600; physiological direction left-to-right; by sequence model)
- Neisseria meningitidis serogroup A / serotype 4A (strain DSM 15465 / Z2491): mntP, Manganese exporter MntP (Q9JX59; physiological direction left-to-right; by sequence model)
- Neisseria meningitidis serogroup B (strain ATCC BAA-335 / MC58): mntP, Manganese exporter MntP (Q9K1E1; physiological direction left-to-right; by sequence model)
- Neisseria meningitidis serogroup C / serotype 2a (strain ATCC 700532 / DSM 15464 / FAM18): mntP, Manganese exporter MntP (A1KRP4; physiological direction left-to-right; by sequence model)
- Nitratidesulfovibrio vulgaris (strain ATCC 29579 / DSM 644 / CCUG 34227 / NCIMB 8303 / VKM B-1760 / Hildenborough) (Desulfovibrio vulgaris): mntP, Manganese exporter MntP (Q727E5; physiological direction left-to-right; by sequence model)
- Nitratidesulfovibrio vulgaris (strain DP4) (Desulfovibrio vulgaris): mntP, Manganese exporter MntP (A1VAL2; physiological direction left-to-right; by sequence model)
- Nitrosomonas eutropha (strain DSM 101675 / C91 / Nm57): mntP, Manganese exporter MntP (Q0AJY9; physiological direction left-to-right; by sequence model)
- Oceanobacillus iheyensis (strain DSM 14371 / CIP 107618 / JCM 11309 / KCTC 3954 / HTE831): mntP, Manganese exporter MntP (Q8EM65; physiological direction left-to-right; by sequence model)
- Oleidesulfovibrio alaskensis (strain ATCC BAA-1058 / DSM 17464 / G20) (Desulfovibrio alaskensis): mntP, Manganese exporter MntP (Q30X24; physiological direction left-to-right; by sequence model)
- Parabacteroides distasonis (strain ATCC 8503 / DSM 20701 / CIP 104284 / JCM 5825 / NCTC 11152): mntP, Manganese exporter MntP (A6L8E9; physiological direction left-to-right; by sequence model)
- Paraburkholderia phytofirmans (strain DSM 17436 / LMG 22146 / PsJN) (Burkholderia phytofirmans): mntP, Manganese exporter MntP (B2T9B0; physiological direction left-to-right; by sequence model)
- Pectobacterium atrosepticum (strain SCRI 1043 / ATCC BAA-672) (Erwinia carotovora subsp. atroseptica): mntP, Manganese exporter MntP (Q6D4K1; physiological direction left-to-right; by sequence model)
- Pectobacterium carotovorum subsp. carotovorum (strain PC1): mntP, Manganese exporter MntP (C6DG20; physiological direction left-to-right; by sequence model)
- Pelotomaculum thermopropionicum (strain DSM 13744 / JCM 10971 / SI): mntP, Manganese exporter MntP (A5CYC0; physiological direction left-to-right; by sequence model)
- Phocaeicola vulgatus (strain ATCC 8482 / DSM 1447 / JCM 5826 / CCUG 4940 / NBRC 14291 / NCTC 11154) (Bacteroides vulgatus): mntP, Manganese exporter MntP (A6L3M0; physiological direction left-to-right; by sequence model)
- Photorhabdus laumondii subsp. laumondii (strain DSM 15139 / CIP 105565 / TT01) (Photorhabdus luminescens subsp. laumondii): alx, Manganese exporter Alx (P60067; physiological direction left-to-right; by similarity); mntP, Manganese exporter MntP (Q7N3L4; physiological direction left-to-right; by sequence model)
- Proteus mirabilis (strain HI4320): mntP, Manganese exporter MntP (B4EYC2; physiological direction left-to-right; by sequence model)
- Pseudomonas aeruginosa (strain ATCC 15692 / DSM 22644 / CIP 104116 / JCM 14847 / LMG 12228 / 1C / PRS 101 / PAO1): mntP, Manganese exporter MntP (Q9HZT7; physiological direction left-to-right; by sequence model)
- Pseudomonas aeruginosa (strain LESB58): mntP, Manganese exporter MntP (B7V6V8; physiological direction left-to-right; by sequence model)
- Pseudomonas aeruginosa (strain UCBPP-PA14): mntP, Manganese exporter MntP (Q02P72; physiological direction left-to-right; by sequence model)
- Pseudomonas fluorescens (strain ATCC BAA-477 / NRRL B-23932 / Pf-5): mntP, Manganese exporter MntP (Q4KDD4; physiological direction left-to-right; by sequence model)
- Pseudomonas savastanoi pv. phaseolicola (strain 1448A / Race 6) (Pseudomonas syringae pv. phaseolicola (strain 1448A / Race 6)): mntP, Manganese exporter MntP (Q48FX8; physiological direction left-to-right; by sequence model)
- Pseudomonas syringae pv. syringae (strain B728a): mntP, Manganese exporter MntP (Q4ZVP9; physiological direction left-to-right; by sequence model)
- Pseudomonas syringae pv. tomato (strain ATCC BAA-871 / DC3000): mntP, Manganese exporter MntP (Q87YP0; physiological direction left-to-right; by sequence model)
- Psychrobacter arcticus (strain DSM 17307 / VKM B-2377 / 273-4): mntP, Manganese exporter MntP (Q4FVS9; physiological direction left-to-right; by sequence model)
- Psychrobacter cryohalolentis (strain ATCC BAA-1226 / DSM 17306 / VKM B-2378 / K5): mntP2, Manganese exporter MntP 2 (Q1QB33; physiological direction left-to-right; by sequence model); mntP1, Manganese exporter MntP 1 (Q1QEW2; physiological direction left-to-right; by sequence model)
- Psychrobacter sp. (strain PRwf-1): mntP, Manganese exporter MntP (A5WBC5; physiological direction left-to-right; by sequence model)
- Rattus norvegicus (Rat): Trpm1, Transient receptor potential cation channel subfamily M member 1 (Q2WEA5; by similarity)
- Rhodopseudomonas palustris (strain BisA53): mntP, Manganese exporter MntP (Q07V52; physiological direction left-to-right; by sequence model)
- Rhodopseudomonas palustris (strain BisB18): mntP, Manganese exporter MntP (Q21C99; physiological direction left-to-right; by sequence model)
- Rhodospirillum rubrum (strain ATCC 11170 / ATH 1.1.1 / DSM 467 / LMG 4362 / NCIMB 8255 / S1): mntP, Manganese exporter MntP (Q2RXQ8; physiological direction left-to-right; by sequence model)
- Rippkaea orientalis (strain PCC 8801 / RF-1) (Cyanothece sp. (strain PCC 8801)): mntP, Manganese exporter MntP (B7K3S3; physiological direction left-to-right; by sequence model)
- Ruminiclostridium cellulolyticum (strain ATCC 35319 / DSM 5812 / JCM 6584 / H10) (Clostridium cellulolyticum): mntP, Manganese exporter MntP (B8I1G8; physiological direction left-to-right; by sequence model)
- Saccharophagus degradans (strain 2-40 / ATCC 43961 / DSM 17024): mntP, Manganese exporter MntP (Q21FI6; physiological direction left-to-right; by sequence model)
- Salmonella agona (strain SL483): mntP, Manganese exporter MntP (B5F3Q8; physiological direction left-to-right; by sequence model)
- Salmonella choleraesuis (strain SC-B67): mntP, Manganese exporter MntP (Q57NH7; physiological direction left-to-right; by sequence model)
- Salmonella dublin (strain CT_02021853): mntP, Manganese exporter MntP (B5FTJ9; physiological direction left-to-right; by sequence model)
- Salmonella heidelberg (strain SL476): mntP, Manganese exporter MntP (B4TKG5; physiological direction left-to-right; by sequence model)
- Salmonella newport (strain SL254): mntP, Manganese exporter MntP (B4SV75; physiological direction left-to-right; by sequence model)
- Salmonella paratyphi A (strain ATCC 9150 / SARB42): mntP, Manganese exporter MntP (Q5PI77; physiological direction left-to-right; by sequence model)
- Salmonella paratyphi B (strain ATCC BAA-1250 / SPB7): mntP, Manganese exporter MntP (A9MVT2; physiological direction left-to-right; by sequence model)
- Salmonella schwarzengrund (strain CVM19633): mntP, Manganese exporter MntP (B4TY04; physiological direction left-to-right; by sequence model)
- Salmonella typhi: alx, Manganese exporter Alx (Q8Z3L5; physiological direction left-to-right; by similarity); mntP, Manganese exporter MntP (Q8Z670; physiological direction left-to-right; by sequence model)
- Salmonella typhimurium (strain LT2 / SGSC1412 / ATCC 700720): alx, Manganese exporter Alx (Q8ZLX2; physiological direction left-to-right; by similarity); mntP, Manganese exporter MntP (Q8ZP00; physiological direction left-to-right; by sequence model)
- Serratia proteamaculans (strain 568): mntP, Manganese exporter MntP (A8GFM8; physiological direction left-to-right; by sequence model)
- Shigella boydii serotype 18 (strain CDC 3083-94 / BS512): mntP, Manganese exporter MntP (B2U461; physiological direction left-to-right; by sequence model)
- Shigella dysenteriae serotype 1 (strain Sd197): mntP, Manganese exporter MntP (Q32F38; physiological direction left-to-right; by sequence model)
- Shigella flexneri: mntP, Manganese exporter MntP (Q7UCL3; physiological direction left-to-right; by sequence model); alx, Manganese exporter Alx (Q83Q35; physiological direction left-to-right; by similarity)
- Shigella flexneri serotype 5b (strain 8401): mntP, Manganese exporter MntP (Q0T515; physiological direction left-to-right; by sequence model)
- Shigella sonnei (strain Ss046): mntP, Manganese exporter MntP (Q3Z2G2; physiological direction left-to-right; by sequence model)
- Shouchella clausii (strain KSM-K16) (Alkalihalobacillus clausii): mntP, Manganese exporter MntP (Q5WB61; physiological direction left-to-right; by sequence model)
- Sodalis glossinidius (strain morsitans): mntP, Manganese exporter MntP (Q2NTC7; physiological direction left-to-right; by sequence model)
- Sorangium cellulosum (strain So ce56) (Polyangium cellulosum (strain So ce56)): mntP, Manganese exporter MntP (A9GV45; physiological direction left-to-right; by sequence model)
- Stenotrophomonas maltophilia (strain K279a): mntP, Manganese exporter MntP (B2FNG8; physiological direction left-to-right; by sequence model)
- Stenotrophomonas maltophilia (strain R551-3): mntP, Manganese exporter MntP (B4SNQ6; physiological direction left-to-right; by sequence model)
- Syntrophobacter fumaroxidans (strain DSM 10017 / MPOB): mntP, Manganese exporter MntP (A0LFC9; physiological direction left-to-right; by sequence model)
- Syntrophomonas wolfei subsp. wolfei (strain DSM 2245B / Goettingen): mntP, Manganese exporter MntP (Q0AUC1; physiological direction left-to-right; by sequence model)
- Syntrophotalea carbinolica (strain DSM 2380 / NBRC 103641 / GraBd1) (Pelobacter carbinolicus): mntP, Manganese exporter MntP (Q3A2U7; physiological direction left-to-right; by sequence model)
- Wolinella succinogenes (strain ATCC 29543 / DSM 1740 / CCUG 13145 / JCM 31913 / LMG 7466 / NCTC 11488 / FDC 602W) (Vibrio succinogenes): mntP2, Manganese exporter MntP 2 (Q7M915; physiological direction left-to-right; by sequence model); mntP1, Manganese exporter MntP 1 (Q7MRX1; physiological direction left-to-right; by sequence model)
- Xanthobacter versatilis: mntP, Manganese exporter MntP (A7IMS5; physiological direction left-to-right; by sequence model)
- Xanthomonas campestris pv. campestris (strain 8004): mntP, Manganese exporter MntP (Q4UP19; physiological direction left-to-right; by sequence model)
- Xanthomonas campestris pv. campestris (strain ATCC 33913 / DSM 3586 / NCPPB 528 / LMG 568 / P 25): mntP, Manganese exporter MntP (Q8P3J6; physiological direction left-to-right; by sequence model)
- Xanthomonas campestris pv. campestris (strain B100): mntP, Manganese exporter MntP (B0RYW0; physiological direction left-to-right; by sequence model)
- Xanthomonas citri pv. citri (strain 306): mntP, Manganese exporter MntP (Q8PEZ6; physiological direction left-to-right; by sequence model)
- Xanthomonas euvesicatoria pv. vesicatoria (strain 85-10) (Xanthomonas campestris pv. vesicatoria): mntP, Manganese exporter MntP (Q3BMJ1; physiological direction left-to-right; by sequence model)
- Xanthomonas oryzae pv. oryzae (strain KACC10331 / KXO85): mntP, Manganese exporter MntP (Q5H629; physiological direction left-to-right; by sequence model)
- Xanthomonas oryzae pv. oryzae (strain MAFF 311018): mntP, Manganese exporter MntP (Q2P8R3; physiological direction left-to-right; by sequence model)
- Xenopus laevis (African clawed frog): slc41a2, Solute carrier family 41 member 2 (Q6DFC0; by similarity)
- Xylella fastidiosa (strain 9a5c): mntP, Manganese exporter MntP (Q9PB87; physiological direction left-to-right; by sequence model)
- Xylella fastidiosa (strain M12): mntP, Manganese exporter MntP (B0U3E5; physiological direction left-to-right; by sequence model)
- Xylella fastidiosa (strain M23): mntP, Manganese exporter MntP (B2I611; physiological direction left-to-right; by sequence model)
- Xylella fastidiosa (strain Temecula1 / ATCC 700964): mntP, Manganese exporter MntP (Q87BZ9; physiological direction left-to-right; by sequence model)
- Yersinia enterocolitica serotype O:8 / biotype 1B (strain NCTC 13174 / 8081): mntP, Manganese exporter MntP (A1JM85; physiological direction left-to-right; by sequence model)
- Yersinia pestis: mntP, Manganese exporter MntP (Q8ZFF8; physiological direction left-to-right; by sequence model)
- Yersinia pestis (strain Pestoides F): mntP, Manganese exporter MntP (A4TKE7; physiological direction left-to-right; by sequence model)
- Yersinia pestis bv. Antiqua (strain Angola): mntP, Manganese exporter MntP (A9R5Y7; physiological direction left-to-right; by sequence model)
- Yersinia pestis bv. Antiqua (strain Antiqua): mntP, Manganese exporter MntP (Q1C8X9; physiological direction left-to-right; by sequence model)
- Yersinia pestis bv. Antiqua (strain Nepal516): mntP, Manganese exporter MntP (Q1CH33; physiological direction left-to-right; by sequence model)
- Yersinia pseudotuberculosis serotype I (strain IP32953): mntP, Manganese exporter MntP (Q66BY6; physiological direction left-to-right; by sequence model)
- Yersinia pseudotuberculosis serotype IB (strain PB1/+): mntP, Manganese exporter MntP (B2K0F1; physiological direction left-to-right; by sequence model)
- Yersinia pseudotuberculosis serotype O:1b (strain IP 31758): mntP, Manganese exporter MntP (A7FJB3; physiological direction left-to-right; by sequence model)
- Yersinia pseudotuberculosis serotype O:3 (strain YPIII): mntP, Manganese exporter MntP (B1JPQ2; physiological direction left-to-right; by sequence model)

Literature: PMID:15716430, PMID:20225068
